N-Cyclohexylisocyanide degradation pathway (EAWAG Biocatalysis/Biodegradation Database)

N-Cyclohexylisocyanide is an isonitrile. Generally a toxic class of compounds (Goda, 2001), isonitriles are unusual in that they contain a formally mono-coordinated carbon atom (similar to the carbon atom in carbon monoxide). Because the isocyano group can react with both electrophiles and nucleophiles attached to the same carbon atom, isonitriles have proven to be versatile reagents in organic synthesis (Domling, 2002).
Isonitriles are produced naturally by a variety of organisms, including bacteria, fungi, and marine sponges. They often have antibiotic properties; xanthocillin, a compound produced by Penicillium notatum which has a wide spectrum of antibiotic activity, is an isonitrile (Hagedorn and Tönjes, Pharmazie, 1957).
The metabolism of isonitriles is not well understood. Currently, only one enzyme involved in isonitrile metabolism, isonitrile hydratase, has been identified (Goda et al., 2001; Goda et al., 2002). The second step shown in this pathway, in which N-cyclohexylformamide is converted to cyclohexylamine, is postulated, based on similar amide hydrolases.
Organisms known to start this pathway: Pseudomonas putida N19-2.

Reactions in order from the starting compound:
1. isonitrile hydratase (EC 4.2.1.103): N-Cyclohexylisocyanide (C#[N+]C1CCCCC1) + H2O => N-Cyclohexylformamide (O=CNC1CCCCC1); rule bt0298: substituted Isonitrile to N-substituted Formamide; reference: Goda M, Hashimoto Y, Takase M, Herai S, Iwahara Y, Higashibata H, Kobayashi M. J Biol Chem (2002) 277(48): 45860-5.
2. N-cyclohexylformamide amidohydrolase (EC 3.5.1.-): N-Cyclohexylformamide (O=CNC1CCCCC1) + OH- => Formate ([O-]C=O) + Cyclohexylamine (NC1CCCCC1); rule bt0067: Lactam to Aminecarboxylate; reference: Wackett, L. P. (2004). personal communication.

Text map:
                                  N-Cyclohexylisocyanide
                                 Pseudomonas putida N19-2
                                            |
                                            | isonitrile
                                            | hydratase
                                            |
                                            v
                                  N-Cyclohexylformamide
                                            |
                                            | N-cyclohexylformamide
                                            | amidohydrolase
                                            |
                                            v
                                     Cyclohexylamine
                                            |
                                            |
                                            |
                                            v
                                          to the
                                    Cyclohexylsulfamate
                                         Pathway